Relations of Homo sapiens 8-oxo-GMP(2-) in HumanCyc, through Pathway Commons
The pairs below are inferred automatically from reactions and complexes. Any citations are for those, not for the pair itself.

8-oxo-GMP(2-) is produced from 8-oxo-GDP(3-) [PMID 22556419].